Reaction: acetyl-CoA + tetradecanoyl-CoA = 3-oxohexadecanoyl-CoA + CoA
Mass and charge balanced.
Compounds:
- acetyl-CoA (MNXM1104266; chebi:57288), C23H34N7O17P3S, charge -4, SMILES CC(=O)SCCNC(=O)CCNC(=O)[C@H](O)C(C)(C)COP(=O)([O-])OP(=O)([O-])OC[C@H]1O[C@@H](N2C=NC3=C2N=CN=C3N)[C@H](O)[C@@H]1OP(=O)([O-])[O-]
- tetradecanoyl-CoA (MNXM1104283; chebi:57385), C35H58N7O17P3S, charge -4, SMILES CCCCCCCCCCCCCC(=O)SCCNC(=O)CCNC(=O)[C@H](O)C(C)(C)COP(=O)([O-])OP(=O)([O-])OC[C@H]1O[C@@H](N2C=NC3=C2N=CN=C3N)[C@H](O)[C@@H]1OP(=O)([O-])[O-]
- 3-oxohexadecanoyl-CoA (MNXM1104713; chebi:57349), C37H60N7O18P3S, charge -4, SMILES CCCCCCCCCCCCCC(=O)CC(=O)SCCNC(=O)CCNC(=O)[C@H](O)C(C)(C)COP(=O)([O-])OP(=O)([O-])OC[C@H]1O[C@@H](N2C=NC3=C2N=CN=C3N)[C@H](O)[C@@H]1OP(=O)([O-])[O-]
- CoA (MNXM727276; chebi:57287), C21H32N7O16P3S, charge -4, SMILES CC(C)(COP(=O)([O-])OP(=O)([O-])OC[C@H]1O[C@@H](N2C=NC3=C2N=CN=C3N)[C@H](O)[C@@H]1OP(=O)([O-])[O-])[C@@H](O)C(=O)NCCC(=O)NCCS

The same reaction in each source database:
- BiGG: Acetyl-CoA + Tetradecanoyl-CoA (n-C14:0CoA) = 3-Oxohexadecanoyl-CoA + Coenzyme A
- BiGG: Coenzyme A + 3-Oxohexadecanoyl-CoA = Acetyl-CoA + Tetradecanoyl-CoA (n-C14:0CoA)
- BiGG: 3-Oxohexadecanoyl-CoA + Coenzyme A = Acetyl-CoA + Tetradecanoyl-CoA (n-C14:0CoA)
- KEGG: Tetradecanoyl-CoA + Acetyl-CoA <=> CoA + 3-Oxopalmitoyl-CoA
- MetaCyc: acetyl-CoA + myristoyl-CoA <= coenzyme A + 3-oxopalmitoyl-CoA
- MetaCyc: acetyl-CoA + myristoyl-CoA = coenzyme A + 3-oxopalmitoyl-CoA
- Rhea: tetradecanoyl-CoA + acetyl-CoA = 3-oxohexadecanoyl-CoA + CoA
- SABIO-RK: Acetyl-CoA + Myristoyl-CoA = Coenzyme A + 3-Oxopalmitoyl-CoA
- ModelSEED: Acetyl-CoA + Myristoyl-CoA = CoA + 3-Oxopalmitoyl-CoA
- ModelSEED: CoA + 3-Oxopalmitoyl-CoA = Acetyl-CoA + Myristoyl-CoA
- VMH: Coenzyme A + 3-oxopalmitoyl-CoA(4-) => Acetyl-CoA + Tetradecanoyl-CoA (n-C14:0CoA)
- VMH: Acetyl-CoA + Tetradecanoyl-CoA (n-C14:0CoA) => Coenzyme A + 3-oxopalmitoyl-CoA(4-)

Names: 3-ketoacyl-CoA thiolase; Acetyl-CoA C-acyltransferase (C16:0); Acetyl CoA acyltransferase tetradecanoyl CoA peroxisomal; Acetyl-CoA C-acyltransferase (tetradecanoyl-CoA) (r); myristoyl-CoA:acetylCoA C-myristoyltransferase; 3-oxopalmitoyl-CoA hydrolase; 3-oxopalmitoyl-CoA-CoA acetyltransferase; 3oxoacyl-coa thiolase (c16:0); Myristoyl-CoA C-acetyltransferase; R03991; acetul-CoA acyltransferase (tetradecanoyl-CoA); acetyl-CoA C-acyltransferase (tetradecanoyl-CoA); acetyl-CoA C-acyltransferase (tetradecanoyl-CoA) (r); acetyl-CoA C-myristoyltransferase; acetyl-CoA acyltransferase (tetradecanoyl-CoA); myristoyl-CoA:acetyl-CoA C-myristoyltransferase; rxn787_m; acetyl-CoA acyltransferase (tetradecanoyl-CoA), peroxisomal; ACACT7p; acetyl-CoA C-acyltransferase; acetyl-CoA C-acetyltransferase
EC numbers: 2.3.1.155 (acetyl-CoA C-myristoyltransferase); 2.3.1.16 (acetyl-CoA C-acyltransferase); 2.3.1.9 (acetyl-CoA C-acetyltransferase)
Source identifiers: BiGG ACACT12, BiGG ACACT7m, BiGG ACACT7p, BiGG ACACT7r, KEGG R03991, MetaCyc 2.3.1.155-RXN, MetaCyc RXN-16560, Rhea 18161, SABIO-RK 3726, ModelSEED rxn02804, ModelSEED rxn19967, ModelSEED rxn19979, VMH ACACT7p, VMH ACACT7r, VMH r0653
MetaNetX MNXR190505
